Gemcitabine Action Pathway
Source: PathBank, through Pathway Commons. Organism: Homo sapiens.
Pathway Commons derived these pairs by rule from the database's reactions. Any PMIDs belong to those reactions, and may not test the pair.

Network:
- ADP is consumed under control of NT5C.
- gemcitabine is consumed under control of DCK.
- ADP is used to produce ATP, gemcitabine.
- DCTD controls production of ammonia.
- NME1 controls production of Gemcitabine triphosphate.
- NT5C controls production of ATP, gemcitabine.
- Each of SLC28A1, SLC28A3, SLC29A1 controls transport of the chemical gemcitabine.

Genes (7): DCK, DCTD, NME1, NT5C, SLC28A1, SLC28A3, SLC29A1
Small molecules (5): ADP; ATP; Gemcitabine triphosphate; ammonia; gemcitabine